Pathway figure: Potential signaling pathways activated by H2S leading to tissue protection during ischemia–reperfusion injury
Paper: Role of Cystathionine γ-Lyase/Hydrogen Sulfide Pathway in Cardiovascular Disease: A Novel Therapeutic Strategy?. Li Long Pan, et al. Antioxid Redox Signal. 2012 Jul 1;17(1):106-118. PMC3342562, F5
Text mining of the figure suggests these Homo sapiens genes: AKT2, AKT3, AKT1

Caption: Potential signaling pathways activated by H2S leading to tissue protection during ischemia–reperfusion injury. Possible signaling cascades affected by H2S that are involved in the tissue-protective effects of H2S. H2S can activate KATP channels via direct interaction with the extracellular N terminal of the rvSUR1 subunit. H2S can activate the Akt pathway, further inducing nuclear-factor-E2–related factor 2 (Nrf-2) nuclear translocation, resulting in increased cell protection. H2S may cause an inhibition of inflammatory cytokine production through nuclear factor-κB (NF-κB)–dependent pathways, leading to tissue protection. (To see this illustration in color the reader is referred to the web version of this article at www.liebertonline.com/ars).
